Phosphorylated adapter RNA export protein (gene PHAX, UniProt Q9H814, HMDBP08562, locus 5q23.2); also called RNA U small nuclear RNA export adapter protein

Organism: Homo sapiens
Location: Nucleus; Nucleus; Cytoplasm; nucleoplasm; Cajal body
General function: Involved in RNA binding
Specific function: A phosphoprotein adapter involved in the XPO1-mediated U snRNA export from the nucleus. Bridge components required for U snRNA export, the cap binding complex (CBC)-bound snRNA on the one hand and the GTPase Ran in its active GTP-bound form together with the export receptor XPO1 on the other. Its phosphorylation in the nucleus is required for U snRNA export complex assembly and export, while its dephosphorylation in the cytoplasm causes export complex disassembly. It is recycled back to the nucleus via the importin alpha/beta heterodimeric import receptor. The directionality of nuclear export is thought to be conferred by an asymmetric distribution of the GTP- and GDP-bound forms of Ran between the cytoplasm and nucleus. Its compartmentalized phosphorylation cycle may also contribute to the directionality of export. Binds strongly to m7G-capped U1 and U5 small nuclear RNAs (snRNAs) in a sequence-unspecific manner and phosphorylation- independent manner. Plays also a role in the biogenesis of U3 small nucleolar RNA (snoRNA). Involved in the U3 snoRNA transport from nucleoplasm to Cajal bodies. Binds strongly to m7G-capped U3, U8 and U13 precursor snoRNAs and weakly to trimethylated (TMG)-capped U3, U8 and U13 snoRNAs. Binds also to telomerase RNA
Domains: RNA_GG_bind (PF10258)

Associated metabolites
Guanosine triphosphate

References
PMID 14702039, PMID 15489334, PMID 18669648, PMID 17525332, PMID 15574332, PMID 11333016, PMID 15574333